# C1z-C8y:O1a-*:C1z+C2x+C6a-C8y+C8x+C6a; C1z-C8y:O1a-*:C1z+C2x+X-C8y+C8x+X
KEGG reaction class RC01910 (atom-type changes at the reaction centre, the different atoms and the matched atoms)

[Substrate-product pairs]
  2-Fluorobenzoate / 2-Fluorocyclohexadiene-cis,cis-1,2-diol-1-carboxylate

[Reactions]
  2-Fluorobenzoate + NADH + H+ + Oxygen <=> 2-Fluorocyclohexadiene-cis,cis-1,2-diol-1-carboxylate + NAD+ (R08100)

[Pathways]
  Fluorobenzoate degradation (rn00364)
  Metabolic pathways (rn01100)
  Microbial metabolism in diverse environments (rn01120)

[Orthologs]
  benzoate/toluate 1,2-dioxygenase subunit alpha [EC:1.14.12.10 1.14.12.-] (K05549)
  benzoate/toluate 1,2-dioxygenase subunit beta [EC:1.14.12.10 1.14.12.-] (K05550)
  benzoate/toluate 1,2-dioxygenase reductase component [EC:1.18.1.-] (K05784)
